Complex: GBAF (SWI/SNF) ATP-dependent chromatin remodeling complex, ACTL6B-BICRA-SMARCA2 variant
Organism: Homo sapiens
Complex Portal accession: CPX-4223
Also called: GBAF complex; non-canonical SWI/SNF complex; non-canonical BAF complex; mammalian SWI/SNF complex; GBAF ATP-dependent chromatin remodeling complex; SWI/SNF ATP-dependent chromatin remodelling complex; GBAF chromatin remodeling complex; SWI/SNF complex; SWItch/Sucrose Non-Fermentable complex; BAF complex; BRM-associated factors complex; mSWI/SNF complex; GLTSCR1-containing chromatin remodeling complex; ncBAF complex; non-canonical BRD9-containing BAF chromatin remodeling complex

An ATP-dependent chromatin remodeling complex that is predominately recruited to CTCF (P49711), KLF4 (O43474) and Sp5-dependent targets sites, promoters and enhancers, depending on cell type. Targeted to chromatin, especially to H3K27ac, H3K4me1 and H3K4me3 markers, via by the bromo domain of its BRD9 subunit. Recruitment may be aided by BRD4 (O60885), especially in embryonic stem cells (ESC). Acts predominantly as a transcriptional activator that regulates tissue development, cell differentiation and cell proliferation and maintains naive pluripotency in ESC. Mutation is several subunits are linked to various cancers. SS18-SSX fusion gene is a hallmark for synovial sarcoma and malignant rhabdoid tumour.

Properties: The SWI/SNF complexes have been reported as consisting of 8 to 14 subunits. It is likely that the two ATPases, SMARCA2/BRM and SMARCA4/BRG1, do not co-occur in the same complex. It is unclear if the 3 BCL7 protein occur in the same complex or form further variants. May contain 2 instances of subunit SMARCC1. Closely related to BICRAL (GLTSCR1L) variant (CPX-4224). Distinguished from the canonical SWI/SNF complexes by the inclusion of BCL7A/B/C, BICRA, BRD9 and SS18 and lack of canonical core subunits ARID1A/B (O14497/Q8NFD5), DPF2 (Q92785), SMARCB1 (Q12824), or SMARCE1 (Q969G3).

Gene Ontology: positive regulation of cell population proliferation (GO:0008284); GBAF complex (GO:0140288); chromatin remodeling (GO:0006338); ATPase activity (GO:0016887); chromatin (GO:0000785); ATP binding (GO:0005524); negative regulation of cell differentiation (GO:0045596); regulation of transcription from RNA polymerase II promoter (GO:0006357); positive regulation of stem cell population maintenance (GO:1902459); ATPase-dependent chromatin remodeler activity (GO:0140658)

Components:
1. ACTL6B (Actin-like protein 6B, UniProt O94805)
2. SMARCA2 (SWI/SNF-related matrix-associated actin-dependent regulator of chromatin subfamily A member 2, UniProt P51531)
3. ACTB (Actin, cytoplasmic 1, UniProt P60709)
4. SS18 (Protein SSXT, UniProt Q15532)
5. BCL7A (B-cell CLL/lymphoma 7 protein family member A, UniProt Q4VC05)
6. BCL7C (B-cell CLL/lymphoma 7 protein family member C, UniProt Q8WUZ0)
7. SMARCC1 (SWI/SNF complex subunit SMARCC1, UniProt Q92922)
8. SMARCD1 (SWI/SNF-related matrix-associated actin-dependent regulator of chromatin subfamily D member 1, UniProt Q96GM5)
9. BCL7B (B-cell CLL/lymphoma 7 protein family member B, UniProt Q9BQE9)
10. BRD9 (Bromodomain-containing protein 9, UniProt Q9H8M2)
11. BICRA (BRD4-interacting chromatin-remodeling complex-associated protein, UniProt Q9NZM4)

Disease: Malignant rhabdoid tumour (MRT) [EFO:0005701]: a very aggressive form of tumour originally described as a variant of Wilms tumour, which is primarily a kidney tumour that occurs mainly in children.; Synovial sarcoma [EFO:0001376]: A malignant neoplasm characterized by the chromosomal translocation t(X;18)(p11;q11). It can occur at any age, but mainly affects young adults, more commonly males. Although any site can be affected, the vast majority of the cases arise in the deep soft tissues of extremities, especially around the knee. Microscopically, synovial sarcoma is classified as monophasic (with a spindle or epithelial cell component) or biphasic (with both spindle and epithelial cell components). Synovial sarcomas can recur or metastasize to the lungs, bones, and lymph nodes.; Cancer [MONDO:0004992]: a variety of mutations in several subunits can cause a wide range of cancers. Mutations in the BGM homologue BRG1 (P51532) are particularly linked to tumorigenesis.
EC: 3.6.4
Evidence: biological system reconstruction evidence based on inference from background scientific knowledge used in manual assertion (ECO:0005547)
References: PMID PPR59167, PMID 11790558, PMID 23644491, PMID 9843504, PMID 28408647, PMID 30397315, PMID 12620226, PMID 29374058, PMID 30510198